EC 3.1.21.10: crossover junction endodeoxyribonuclease (BRENDA) (part 3 of 4)

Protein in Thermus thermophilus: ruvC (Q5SJC4) [Chen 2013, Gorecka 2013]
Natural substrates and products in Thermus thermophilus: DNA + H2O -> hydrolyzed DNA [Chen 2013, Gorecka 2013]
Metals and ions in Thermus thermophilus: requires divalent metal ions for activity [Gorecka 2013]
Variants in Thermus thermophilus: D146N (inactive) [Chen 2013]; F73A (the mutant shows 50% reduced activity compared to the wild type enzyme) [Chen 2013]; F74A (the mutant shows 30% reduced activity compared to the wild type enzyme) [Chen 2013]; Y75A (the mutant shows about 1.9fold increase of activity compared to the wild type enzyme) [Chen 2013]; E70Q (inactive) [Gorecka 2013]; H143D (the mutant shows increased activity compared to the wild type enzyme) [Gorecka 2013]; L80C (inactive) [Gorecka 2013]; M108C (the mutant shows reduced activity compared to the wild type enzyme) [Gorecka 2013]; P40C (the mutant shows reduced activity compared to the wild type enzyme) [Gorecka 2013]; Q77C (inactive) [Gorecka 2013]; R140C (the mutant shows reduced activity compared to the wild type enzyme) [Gorecka 2013]; R76C (inactive) [Gorecka 2013]; T11C (the mutant shows reduced activity compared to the wild type enzyme) [Gorecka 2013]; Y75A (the mutant shows markedly increased activity compared to the wild type) [Gorecka 2013]; Y75A/H143D (the mutant shows increased activity compared to the wild type enzyme) [Gorecka 2013]
Subunits in Thermus thermophilus: homodimer (x-ray crystallography) [Chen 2013]; dimer (X-ray crastallography) [Gorecka 2013]
Crystal structure in Thermus thermophilus: hanging drop vapor diffusion method, using 35% (w/v) polyethylene glycol 3350, 0.2M Li2SO4 and 0.1M Tris-HCl (pH 8.5) [Chen 2013]; in complex with a synthetic Holliday junction, using 0.1 M citric acid (pH 3.5) and 1.5 M NaCl in 0.3-0.5M ammonium phosphate [Gorecka 2013]
Cloning in Thermus thermophilus: expressed in Escherichia coli BL21(DE3) cells [Chen 2013]; expressed in Escherichia coli [Gorecka 2013]
Purification in Thermus thermophilus: Hi-trap heparin-Sepharose column chromatography [Chen 2013]; nickel affinity column chromatography and Mono-S column chromatography [Gorecka 2013]
Names used in Thermus thermophilus: HJ resolvase [Chen 2013]; Holliday junction resolvase [Chen 2013, Gorecka 2013]; RuvC [Chen 2013, Gorecka 2013]

Protein in Fowlpox virus: studied in [Culyba 2010]
Substrates and products in Fowlpox virus: oriented cleavage on Holliday junction 1 by FPV resolvase. Active site residues are D7, E60, K102, D132, and D135. For the wild-type complex in the presence of EDTA or Ca2+, migration is consistent with the DNA arms arranged in near-tetrahedral geometry. However, the D7N active-site mutant resolvase holds the arms in a more planar arrangement in EDTA, Ca2+, or Mg2+ conditions, implicating metal-dependent contacts at the active site in the larger architecture of the complex [Culyba 2010]
Metals and ions in Fowlpox virus: Mg2+ (the enzyme requires Mn2+ or Mg2+ as metal cofactors) [Culyba 2010]; Mn2+ (preferred meta ion. The enzyme requires Mn2+ or Mg2+ as metal cofactors. Concentrations of Mn2+ above 3.3 mM inhibit cleavage) [Culyba 2010]; influence of metal cofactors on the activity and structure of the resolvase of fowlpox virus, overview. No activity with Ca2+, little activity with Cu2+, Fe2+, Ni2+, and Zn2+ [Culyba 2010]
Inhibitors (-) in Fowlpox virus: EDTA (comple inhibition) [Culyba 2010]
Function in Fowlpox virus: physiological function (poxvirus DNA replication generates linear concatemers containing many copies of the viral genome with inverted repeat sequences at the junctions between monomers. The inverted repeats refold to generate Holliday junctions, which are cleaved by the virus-encoded resolvase enzyme to form unit-length genomes) [Culyba 2010]
Variants in Fowlpox virus: D132A (site-directed mutagenesis, mutant enzyme activity with Mg2+ or Mn2+ compared to the wild-type enzyme) [Culyba 2010]; D132C (site-directed mutagenesis, mutant enzyme activity with Mg2+ or Mn2+ compared to the wild-type enzyme) [Culyba 2010]; D135A (site-directed mutagenesis, mutant enzyme activity with Mg2+ or Mn2+ compared to the wild-type enzyme) [Culyba 2010]; D135C (site-directed mutagenesis, mutant enzyme activity with Mg2+ or Mn2+ compared to the wild-type enzyme) [Culyba 2010]; D135N (site-directed mutagenesis, mutant enzyme activity with Mg2+ or Mn2+ compared to the wild-type enzyme) [Culyba 2010]; D55A (site-directed mutagenesis, mutant enzyme activity with Mg2+ or Mn2+ compared to the wild-type enzyme) [Culyba 2010]; D7A (site-directed mutagenesis, inactive mutant) [Culyba 2010]; D7C (site-directed mutagenesis, mutant enzyme activity with Mg2+ or Mn2+ compared to the wild-type enzyme) [Culyba 2010]; D7N (site-directed mutagenesis, inactive mutant, the active-site mutant resolvase holds the arms in a more planar arrangement in EDTA, Ca2+, or Mg2+ conditions) [Culyba 2010]; E33A (site-directed mutagenesis, mutant enzyme activity with Mg2+ or Mn2+ compared to the wild-type enzyme) [Culyba 2010]; E60A (site-directed mutagenesis, inactive mutant) [Culyba 2010]; E60C (site-directed mutagenesis, mutant with reduced activity, mutant enzyme activity with Mg2+ or Mn2+ compared to the wild-type enzyme) [Culyba 2010]; E60N (site-directed mutagenesis, mutant with reduced activity, mutant enzyme activity with Mg2+ or Mn2+ compared to the wild-type enzyme) [Culyba 2010]; E60Q (site-directed mutagenesis, inactive mutant) [Culyba 2010]; K102A (site-directed mutagenesis, mutant enzyme activity with Mg2+ or Mn2+ compared to the wild-type enzyme) [Culyba 2010]; K102R (site-directed mutagenesis, mutant enzyme activity with Mg2+ or Mn2+ compared to the wild-type enzyme) [Culyba 2010]
Temperature optimum in Fowlpox virus: 25 °C (assay at) [Culyba 2010]
Names used in Fowlpox virus: FPV resolvase [Culyba 2010]; resolvase [Culyba 2010]

Protein in Mus musculus: studied in [Solaro 1995, Osman 2007, Hanada 2006, Hanada 2007, Holloway 2008]
Natural substrates and products in Mus musculus: DNA + H2O -> hydrolyzed DNA (holliday structure) [Solaro 1995]
Substrates and products in Mus musculus: DNA + H2O -> hydrolyzed DNA [Solaro 1995]; Holliday junction in DNA + H2O -> ? [Holloway 2008]
Localisation in Mus musculus: nucleus [Solaro 1995]
Source tissue in Mus musculus: embryonic stem cell [Hanada 2006]; ES cell [Hanada 2007]; oocyte [Holloway 2008]; spermatocyte [Holloway 2008]
Post-translational modification in Mus musculus: cleavage activity of Mus81 is strictly regulated, part of this regulation occurs through post-translational modifications of Mus81 [Osman 2007]
Subunits in Mus musculus: heterodimer [Osman 2007]; heterodimer (Mus81-Eme1) [Hanada 2007]
pH optimum in Mus musculus: 7.8 [Solaro 1995]
Temperature optimum in Mus musculus: 37 °C [Solaro 1995]
Temperature range in Mus musculus: 20-40 °C (less than 50% of maximal activity above and below) [Solaro 1995]
Storage in Mus musculus: -20°C, stable for about 2 weeks [Solaro 1995]
Purification in Mus musculus: 1873fold [Solaro 1995]
Names used in Mus musculus: crossover junction endodeoxyribonuclease [Osman 2007, Hanada 2006, Hanada 2007]; HJ resolvase [Osman 2007]; Mus81 [Osman 2007, Holloway 2008]; Mus81-Eme1/Mms4 [Osman 2007]; Mus81-Eme1 [Hanada 2006, Hanada 2007]; Mus81 endonuclease (Mus81 is the catalytic component of the heterodimeric endonuclease Mus81-Eme1) [Hanada 2007]

Protein in Tequatrovirus T4: studied in [Giraud-Panis 1997, White 1997b, Declais 2008, Dixit 2011]; 49 (P13340) [Birkenbihl 2002]
Natural substrates and products in Tequatrovirus T4: DNA + H2O -> hydrolyzed DNA (holliday structure) [Giraud-Panis 1997, White 1997b]
Substrates and products in Tequatrovirus T4: DNA + H2O -> hydrolyzed DNA (DNA topology rather than a sequence determine the cleavage site) [Giraud-Panis 1997]; DNA + H2O -> hydrolyzed DNA (performs 2 separate strand cleavages on the junction, cleaves a number of other structures that have in common bent helices) [Giraud-Panis 1997]; DNA + H2O -> hydrolyzed DNA [White 1997b]; DNA + H2O -> ? (cruciform DNA substrate CF110. High affinity for the Holliday structure containing one nick) [Birkenbihl 2002]; activity with different constructs of Y-DNA under various packaging conditions, T4 endo VII resolvase cleavage sites in Y-DNAs, overview [Dixit 2011]
Metals and ions in Tequatrovirus T4: Zn2+ (one atom per monomer) [Giraud-Panis 1997]; Mg2+ (required) [Dixit 2011]
Function in Tequatrovirus T4: physiological function (in vivo the T4 phage packaging motor deals with Y- or X-structures in the replicative concatemer substrate by employing a portal-bound Holliday junction resolvase that trims and releases these DNA roadblocks to packaging. Purified T4 gp49 endonuclease VII resolvase can release DNA compression in vitro in prohead portal packaging motor anchored and arrested Y-DNA substrates. Conformational changes in both the motor proteins and the DNA substrate itself that are associated with the power stroke of the motor are consistent with a proposed linear motor employing a terminal-to-portal DNA grip-and-release mechanism) [Dixit 2011]
Subunits in Tequatrovirus T4: dimer [Giraud-Panis 1997, Declais 2008]
pH optimum in Tequatrovirus T4: 8 (assay at) [Dixit 2011]
Temperature optimum in Tequatrovirus T4: 37 °C (assay at) [Dixit 2011]
Cloning in Tequatrovirus T4: expression of covalently linked endonuclease VII dimers in Escherichia coli BL21 [Birkenbihl 2002]
Names used in Tequatrovirus T4: endonuclease VII [Giraud-Panis 1997, Birkenbihl 2002]; crossover junction endodeoxyribonuclease [Declais 2008]; junction-resolving enzyme [Declais 2008]; T4 endonuclease VII [Declais 2008]; endonuclease VII resolvase [Dixit 2011]; T4 endo VII resolvase [Dixit 2011]; T4 gp49 endonuclease VII resolvase [Dixit 2011]

Protein in Escherichia phage T7: studied in [Declais 2008, Lilley 2010]; 3 (P00641) [Zhou 2019]
Natural substrates and products in Escherichia phage T7: endonuclease I catalyses the breakage of the P-O3' bond [Lilley 2010]
Substrates and products in Escherichia phage T7: DNA + H2O -> ? (the enzyme uses multivalency to keep the Holliday junction dynamic) [Zhou 2019]
Metals and ions in Escherichia phage T7: Mg2+ (the enzyme cleaves surface-immobilized Holliday junctions in presence of Mg2+ but not in Ca2+. In the presence of Mg2+, Holliday junctions fold into two alternatively stacked conformers. A single Holliday junction can undergo conformer exchange between U1 and U2 and the exchange rate decreases with increasing Mg2+ concentration) [Zhou 2019]
Inhibitors (-) in Escherichia phage T7: Ca2+ (strong inhibition) [Lilley 2010]
Function in Escherichia phage T7: recognition and manipulation of junction structure, overview. Model of DNA bound in the active site of phage T7 endonuclease I [Lilley 2010]; physiological function (four-way DNA Holliday junctions are resolved into duplex species by the action of the junction-resolving enzymes, nucleases selective for the structure of helical branchpoints. Mechanism of structural selectivity of these enzymes, overview) [Lilley 2010]
Subunits in Escherichia phage T7: dimer [Declais 2008, Zhou 2019]; homodimer (the endonuclease I forms an intimately associated symmetrical homodimer comprising two domains, each formed by residues 17-44 from one subunit and 50-145 from the other. The domains are connected by a bridge that forms part of an extended beta-sheet) [Lilley 2010]; model of DNA bound in the active site of phage T7 endonuclease I [Lilley 2010]
Crystal structure in Escherichia phage T7: resolving the enzyme bound to DNA junctions, X-ray diffraction structure determination and analysis [Lilley 2010]
Names used in Escherichia phage T7: crossover junction endodeoxyribonuclease [Declais 2008]; junction-resolving enzyme [Declais 2008]; T7 endonuclease I [Declais 2008]; the enzyme belongs to the nuclease superfamily, and is clearly related to the restriction enzymes [Lilley 2010]; phage T7 endonuclease I [Lilley 2010]; phage T7 junction-resolving enzyme endonuclease I [Lilley 2010]; Endo I [Zhou 2019]; endonuclease I [Zhou 2019]

Protein in Mycobacterium tuberculosis: ruvA (P9WGW3), ruvB (P9WGW1) (P9WGW3: RuvA, P9WGW1: RuvB, RuvAB Holliday junction resolvase complex) [Long 2015]; ruvX (P9WGV7) [Nautiyal 2016]; studied in [Thakur 2021]
Natural substrates and products in Mycobacterium tuberculosis: the enzyme exhibits relaxed substrate specificity, cleaving a variety of branched DNA/RNA substrates. Notably, ATP hydrolysis plays a regulatory role, rendering the enzyme from a canonical Holliday junction resolvase to a DNA/RNA non-sequence specific endonuclease. The enzyme also has ATPase activity [Thakur 2021]
Metals and ions in Mycobacterium tuberculosis: Mg2+ (the enzyme requires a divalent cation for Holliday junction cleavage (typically Mg2+ or Mn2+), but not for Holliday junction binding activity) [Nautiyal 2016]; Mn2+ (the enzyme requires a divalent cation for Holliday junction cleavage (typically Mg2+ or Mn2+), but not for Holliday junction binding activity) [Nautiyal 2016]; Mg2+ (required) [Thakur 2021]
Function in Mycobacterium tuberculosis: physiological function (RuvAB-dependent Holliday junction resolution appears to participate in the repair of the DNA fragmentation that initiates the protein synthesis- and ROS-dependent killing pathway) [Long 2015]
Expression in Mycobacterium tuberculosis: up-regulated (expression is induced in response to DNA damage) [Nautiyal 2016]
Variants in Mycobacterium tuberculosis: D28N (mutation reduced its ability to cleave Holliday junction DNA) [Nautiyal 2016]
Subunits in Mycobacterium tuberculosis: homodimer [Nautiyal 2016]; homodimer (x-ray crystallography) [Thakur 2021]
Molecular weight in Mycobacterium tuberculosis: 50000 Da (gel filtration) [Nautiyal 2016]
Cloning in Mycobacterium tuberculosis: wild-type ruvAB from Mycobacterium tuberculosis is cloned into pALACE, and the recombinant plasmid (pALACE-ruvAB) is introduced into strain M136 by electroporation to generate the complemented strain Mycobacterium smegmatis M136C [Long 2015]
Application in Mycobacterium tuberculosis: medicine (the absence of RuvA and RuvB orthologues in humans suggests that RuvA and RuvB may serve as potential targets for clinically useful small molecule enhancers of moxifloxacin) [Long 2015]
Names used in Mycobacterium tuberculosis: Holliday junction resolvase [Long 2015, Thakur 2021]; RuvAB complex [Long 2015]; RuvX (Holliday junction resolvase formed by dimerisation of the monomeric YqgF nuclease domain) [Nautiyal 2016]; HJ resolvase [Thakur 2021]; RuvX [Thakur 2021]

Protein in Candida albicans: studied in [Wardleworth 2000]
Substrates and products in Candida albicans: DNA + H2O 32P-labeled four-way DNA junction J1 or junction Z1; products: (not stated) [Wardleworth 2000]
Metals and ions in Candida albicans: Mg2+ dependent on [Wardleworth 2000]
Variants in Candida albicans: D292N 1.2fold decrease in binding of four-way DNA junction, 80fold decrease in catalytic activity [Wardleworth 2000]; D293N 1.2fold decrease in binding of four-way DNA junction, more than 200fold decrease in catalytic activity [Wardleworth 2000]; D294N 1.2fold decrease in binding of four-way DNA junction, more than 200fold decrease in catalytic activity [Wardleworth 2000]; E145Q 0.85fold decrease in binding of four-way DNA junction, more than 200fold decrease in catalytic activity [Wardleworth 2000]; E231A 21fold decrease in binding of four-way DNA junction, 4fold decrease in catalytic activity [Wardleworth 2000]; F79A 70fold decrease in binding of four-way DNA junction, more than 200fold decrease in catalytic activity [Wardleworth 2000]; K291A 130fold decrease in binding of four-way DNA junction, 47fold decrease in catalytic activity [Wardleworth 2000]; K291A 30fold decrease in binding of four-way DNA junction, more than 200fold decrease in catalytic activity [Wardleworth 2000]; K291R 130fold decrease in binding of four-way DNA junction, more than 200fold decrease in catalytic activity [Wardleworth 2000]; Q147A 7.5fold decrease in binding of four-way DNA junction, 100fold decrease in catalytic activity [Wardleworth 2000]; R146A 70fold decrease in binding of four-way DNA junction, more than 200fold decrease in catalytic activity [Wardleworth 2000]; R150A 18fold decrease in binding of four-way DNA junction, 70fold decrease in catalytic activity [Wardleworth 2000]; R231K 330fold decrease in binding of four-way DNA junction, more than 200fold decrease in catalytic activity [Wardleworth 2000]
Names used in Candida albicans: Holliday junction-resolving enzyme Cce1 [Wardleworth 2000]

Protein in Bacillus pumilus: studied in [Sukackaite 2007]
Metals and ions in Bacillus pumilus: Mg2+ (BpuJI requires Mg2+-ions for DNA cleavage) [Sukackaite 2007]
Subunits in Bacillus pumilus: homodimer [Sukackaite 2007]
Molecular weight in Bacillus pumilus: 53900 Da (predicted molecular mass of the BpuJI subunit) [Sukackaite 2007]; 109000 Da (homodimer, determined by sedimentation equilibrium experiments using an analytical ultracentrifuge) [Sukackaite 2007]
pH optimum in Bacillus pumilus: 7.5 (PCR fragment cleavage assay) [Sukackaite 2007]; 7.5 (plasmid and lambda DNA cleavage assay) [Sukackaite 2007]
Temperature optimum in Bacillus pumilus: 25 °C (PCR fragment cleavage assay) [Sukackaite 2007]; 25 °C (plasmid and lambda DNA cleavage assay) [Sukackaite 2007]
Cloning in Bacillus pumilus: for expression in Escherichia coli ER2267 cells [Sukackaite 2007]
Purification in Bacillus pumilus: using heparin-Sepharose, blue-Sepharose and AH-Sepharose columns [Sukackaite 2007]
Names used in Bacillus pumilus: BpuJI (BpuJI is cleaved into a N-terminal domain, NTD, binding domain, and a C-terminal domain, CTD, catalytic domain, CTD is structurally related to archaeal Holliday junction resolvases) [Sukackaite 2007]; Holliday junction resolvase [Sukackaite 2007]; REase [Sukackaite 2007]; restriction endonuclease [Sukackaite 2007]

Protein in Arabidopsis thaliana: studied in [Osman 2007]; MOC1 (Q8GWA2) [Kobayashi 2017]
Substrates and products in Arabidopsis thaliana: Holliday junction in DNA + H2O -> ? (the enzyme binds and cleaves the core of Holliday junctions symmetrically) [Kobayashi 2017]
Function in Arabidopsis thaliana: malfunction (reduced or no expression of MOC1 in Arabidopsis thaliana leads to growth defects and aberrant chloroplast nucleotide segregation) [Kobayashi 2017]; physiological function (the enzyme is essential for maintaining the morphology of chloroplast nucleotides) [Kobayashi 2017]
Localisation in Arabidopsis thaliana: chloroplast [Kobayashi 2017]; protoplast [Kobayashi 2017]
Post-translational modification in Arabidopsis thaliana: cleavage activity of Mus81 is strictly regulated, part of this regulation occurs through post-translational modifications of Mus81 [Osman 2007]
Subunits in Arabidopsis thaliana: heterodimer [Osman 2007]
Names used in Arabidopsis thaliana: crossover junction endodeoxyribonuclease [Osman 2007]; HJ resolvase [Osman 2007]; Mus81 [Osman 2007]; Mus81-Eme1/Mms4 [Osman 2007]; MOC1 [Kobayashi 2017]

Protein in Bacillus phage SPP1: studied in [Zecchi 2012]
Natural substrates and products in Bacillus phage SPP1: DNA + H2O -> hydrolyzed DNA (the enzyme from gene G44P preferentially cleaves Holliday junctions, but also, with lower efficiency, replicated D-loops) [Zecchi 2012]
Metals and ions in Bacillus phage SPP1: Mg2+ (required for activity) [Zecchi 2012]
Function in Bacillus phage SPP1: malfunction (deletion of the enzyme leads to delay in DNA synthesis) [Zecchi 2012]; physiological function (the enzyme plays a role in replication restart during the transition to concatemeric viral replication) [Zecchi 2012]
Subunits in Bacillus phage SPP1: homodimer (2 * 32000, SDS-PAGE) [Zecchi 2012]; homodimer (2 * 27500, calculated from amino acid sequence) [Zecchi 2012]
Molecular weight in Bacillus phage SPP1: 27500 Da (2 * 27500, calculated from amino acid sequence) [Zecchi 2012]; 32000 Da (2 * 32000, SDS-PAGE) [Zecchi 2012]; 54000 Da (gel filtration) [Zecchi 2012]
Cloning in Bacillus phage SPP1: expressed in Escherichia coli BL21 (DE3) pLysS cells [Zecchi 2012]
Purification in Bacillus phage SPP1: hydroxyapatite column chromatography, MonoQ column chromatography, and Superdex 75 gel filtration [Zecchi 2012]
Names used in Bacillus phage SPP1: G44P protein [Zecchi 2012]; Holliday junction resolving enzyme [Zecchi 2012]

Protein in Sulfolobus islandicus: studied in [Ennifar 2005]; hjc (F0NID3) [Zhai 2017]
Natural substrates and products in Sulfolobus islandicus: ATPase SisPINA interacts with SisHjc and coordinates Holliday junction migration and cleavage [Zhai 2017]
Substrates and products in Sulfolobus islandicus: DNA + H2O -> ? (holliday structure) [Ennifar 2005]
Variants in Sulfolobus islandicus: E12A (mutant, which has a deficient DNA-cutting but normal DNA-binding activity) [Zhai 2017]
Subunits in Sulfolobus islandicus: dimer [Ennifar 2005]
Crystal structure in Sulfolobus islandicus: sitting drop method, Mosquito nanolitre-drop crystallization robot, X-ray data collection [Ennifar 2005]
Cloning in Sulfolobus islandicus: expression in Escherichia coli strain BL2 (DE3) Codon Plus RIL [Ennifar 2005]; C-terminal His-tagged Hjc is overexpressed in Sulfolobus islandicus and coexpression with ATPase SisPINA in Escherichia coli [Zhai 2017]
Purification in Sulfolobus islandicus: gel filtration, Superdex 75 column, greater than 98% purified [Ennifar 2005]
Names used in Sulfolobus islandicus: resolvase SIRV2 [Ennifar 2005]; Hjc [Zhai 2017]

Protein in Chlamydomonas reinhardtii: MOC1 (A8ITB0) [Kobayashi 2017]; studied in [Kobayashi 2020]
Function in Chlamydomonas reinhardtii: malfunction (mutations at the Cre04.g218000 gene are responsible for the mocH72 phenotype and with monokaryotic chloroplasts, which possess only a single chloroplast nucleoid and show unequal segregation of chloroplast nucleoids during chloroplast divisions) [Kobayashi 2017]; physiological function (MOC1 may mediate chloroplast nucleoid segregation in green plants by resolving Holliday junctions) [Kobayashi 2017]; malfunction (enzyme depletion induces ectopic recombination between short dispersed repeats in plastidial DNA and disorganizes thylakoid membranes in plastid) [Kobayashi 2020]; physiological function (the enzyme functions in the double-strand break repair and resolves Hollidays in mitochondria) [Kobayashi 2020]
Localisation in Chlamydomonas reinhardtii: chloroplast [Kobayashi 2017]; plastid [Kobayashi 2020]
Names used in Chlamydomonas reinhardtii: Cre04.g218000 [Kobayashi 2017]; MOC1 [Kobayashi 2017, Kobayashi 2020]; DNA HJ resolvase [Kobayashi 2020]; Holliday junction resolvase [Kobayashi 2020]

Protein in Sulfolobus islandicus rod-shaped virus 2: SIRV2 [Gardner 2011]
Natural substrates and products in Sulfolobus islandicus rod-shaped virus 2: enzyme substrate specificity, overview. A specific interaction occurs between SIRV2 Holliday junction resolving enzyme, Hjr, and the SIRV2 virion body coat protein, SIRV2gp26 [Gardner 2011]
Substrates and products in Sulfolobus islandicus rod-shaped virus 2: usage of two plasmids containing hairpin four-way junctions constructed to assay resolving enzyme activity [Gardner 2011]
Metals and ions in Sulfolobus islandicus rod-shaped virus 2: Mg2+ (required) [Gardner 2011]
Function in Sulfolobus islandicus rod-shaped virus 2: metabolism (Holliday junction resolving enzyme is a key enzyme in SIRV2 genome replication. Modeling linking SIRV2 Holliday junction resolving enzyme genome resolution to viral particle assembly, overview) [Gardner 2011]; physiological function (molecular mechanism for the Holliday junction resolving enzyme four-way junction cleavage bias, minimal requirements for four-way junction cleavage, and substrate specificity. The cleavage is specific to four-way DNA junctions and inactive on other branched DNA molecules) [Gardner 2011]
pH optimum in Sulfolobus islandicus rod-shaped virus 2: 8.8 (assay at) [Gardner 2011]
Temperature optimum in Sulfolobus islandicus rod-shaped virus 2: 55 °C (assay at) [Gardner 2011]
Cloning in Sulfolobus islandicus rod-shaped virus 2: cloning in Escherichia coli strain NEB 5 alpha, and expression in strain NEB Turbo and NEB T7 Express [Gardner 2011]
Names used in Sulfolobus islandicus rod-shaped virus 2: Hjr [Gardner 2011]; Holliday junction resolving enzyme [Gardner 2011]

Protein in Archaeoglobus fulgidus: studied in [Neef 2002, Biertumpfel 2005]
Substrates and products in Archaeoglobus fulgidus: DNA + H2O -> ? (cleaves the Holliday junction in a symmetrical mode by introducing two nicks in opposite strands across the junction. Cleavage of fixed cruciform DNA CFK1a11 and CFK1a01 which allows a branch migration over ten nucleotides. The pair of opposite strands are 01/0.3 and 02/04 in CFK1a01 and 11/13 and 12/14 in CFK1a11. CFK1a11 is cleaved at identical positions, three nucleotides 3' of the junction. Strong bias for cleavage axis 12/14 with more than 80% of the substrate being cleaved, while only less than 10% along axis 11713 is cleaved. For the substrate CFK1a01 the enzyme has a strong bias for the 01/03 axis, cleavage positions) [Neef 2002]
Subunits in Archaeoglobus fulgidus: dimer (crystallization, self-rotation function analysis) [Biertumpfel 2005]
Crystal structure in Archaeoglobus fulgidus: prismatic crystals obtained by sparse-matrix screening and sitting-drop vapour-diffusion, plate-like crystals by counter-diffusion in X-ray capillary [Biertumpfel 2005]
Cloning in Archaeoglobus fulgidus: overexpression in Escherichia coli BL21 [Neef 2002]; expression in Escherichia coli strain BL21(DE3) Codon Plus RIL [Biertumpfel 2005]
Purification in Archaeoglobus fulgidus: gel filtration on Superose 12 column, > 98% purified [Biertumpfel 2005]
Names used in Archaeoglobus fulgidus: Afu-Hjc [Neef 2002]; Holliday junction-resolving enzymes [Neef 2002]; Hjc resolvase [Biertumpfel 2005]

References:
[Solaro 1995] Solaro, P.; Greger, B.; Kemper, B. Detection and partial purification of a cruciform-resolving activity (X-solvase) from nuclear extracts of mouse B-cells (1995), Eur. J. Biochem., 230, 926-933.
[Giraud-Panis 1997] Giraud-Panis, M.J.E.; P๖hler, J.R.G.; Lilley, D.M.J. T4 endonuclease VII - a zinc containing four-way DNA junction resolving enzyme (1997), Biochem. Soc. Trans., 25, 110.
[White 1997b] White, M.F.; Lilley, D.M.J. A holliday junction endonuclease from fission yeast (1997), Biochem. Soc. Trans., 25, S645.
[Neef 2002] Neef, K.; Birkenbihl, R.P.; Kemper, B. Holliday junction-resolving enzymes from eight hyperthermophilic archaea differ in reactions with cruciform DNA (2002), Extremophiles, 6, 359-367.
[Wardleworth 2000] Wardleworth, B.N.; Kvaratskhelia, M.; White, M.F. Site-directed mutagenesis of the yeast resolving enzyme Cce1 reveals catalytic residues and relationship with the intron-splicing factor Mrs1 (2000), J. Biol. Chem., 275, 23725-23728.
[Birkenbihl 2002] Birkenbihl, R.P.; Kemper, B. High affinity of endonuclease VII for the Holliday structure containing one nick ensures productive resolution (2002), J. Mol. Biol., 321, 21-28.
[Ennifar 2005] Ennifar, E.; Basquin, J.; Birkenbihl, R.; Suck, D. Purification, crystallization and preliminary X-ray diffraction studies of the archaeal virus resolvase SIRV2 (2005), Acta Crystallogr. Sect. F, 61, 507-509.
[Biertumpfel 2005] Biertumpfel, C.; Basquin, J.; Birkenbihl, R.P.; Suck, D.; Sauter, C. Characterization of crystals of the Hjc resolvase from Archaeoglobus fulgidus grown in gel by counter-diffusion (2005), Acta Crystallogr. Sect. F, 61, 684-687.
[Declais 2008] Declais, A.C.; Lilley, D.M. New insight into the recognition of branched DNA structure by junction-resolving enzymes (2008), Curr. Opin. Struct. Biol., 18, 86-95.
[Osman 2007] Osman, F.; Whitby, M.C. Exploring the roles of Mus81-Eme1/Mms4 at perturbed replication forks (2007), DNA Repair, 6, 1004-1017.
[Hanada 2006] Hanada, K.; Budzowska, M.; Modesti, M.; Maas, A.; Wyman, C.; Essers, J.; Kanaar, R. The structure-specific endonuclease Mus81-Eme1 promotes conversion of interstrand DNA crosslinks into double-strands breaks (2006), EMBO J., 25, 4921-4932.
[Hanada 2007] Hanada, K.; Budzowska, M.; Davies, S.L.; van Drunen, E.; Onizawa, H.; Beverloo, H.B.; Maas, A.; Essers, J.; Hickson, I.D.; Kanaar, R. The structure-specific endonuclease Mus81 contributes to replication restart by generating double-strand DNA breaks (2007), Nat. Struct. Mol. Biol., 14, 1096-1104.
[Sukackaite 2007] Sukackaite, R.; Lagunavicius, A.; Stankevicius, K.; Urbanke, C.; Venclovas, C.; Siksnys, V. Restriction endonuclease BpuJI specific for the 5-CCCGT sequence is related to the archaeal Holliday junction resolvase family (2007), Nucleic Acids Res., 35, 2377-2389.
[Holloway 2008] Holloway, J.K.; Booth, J.; Edelmann, W.; McGowan, C.H.; Cohen, P.E. MUS81 generates a subset of MLH1-MLH3-independent crossovers in mammalian meiosis (2008), PLoS Genet., 4, e1000186.
[Lilley 2010] Lilley, D.M. The interaction of four-way DNA junctions with resolving enzymes (2010), Biochem. Soc. Trans., 38, 399-403.
[Dixit 2011] Dixit, A.; Ray, K.; Lakowicz, J.R.; Black, L.W. Dynamics of the T4 bacteriophage DNA packasome motor: endonuclease VII resolvase release of arrested Y-DNA substrates (2011), J. Biol. Chem., 286, 18878-18889.
[Culyba 2010] Culyba, M.J.; Hwang, Y.; Hu, J.Y.; Minkah, N.; Ocwieja, K.E.; Bushman, F.D. Metal cofactors in the structure and activity of the fowlpox resolvase (2010), J. Mol. Biol., 399, 182-195.
[Gardner 2011] Gardner, A.F.; Guan, C.; Jack, W.E. Biochemical characterization of a structure-specific resolving enzyme from Sulfolobus islandicus rod-shaped virus 2 (2011), PLoS ONE, 6, e23668.
[Chen 2013] Chen, L.; Shi, K.; Yin, Z.; Aihara, H. Structural asymmetry in the Thermus thermophilus RuvC dimer suggests a basis for sequential strand cleavages during Holliday junction resolution (2013), Nucleic Acids Res., 41, 648-656.
[Gorecka 2013] Gorecka, K.M.; Komorowska, W.; Nowotny, M. Crystal structure of RuvC resolvase in complex with Holliday junction substrate (2013), Nucleic Acids Res., 41, 9945-9955.
[Zecchi 2012] Zecchi, L.; Lo Piano, A.; Suzuki, Y.; Canas, C.; Takeyasu, K.; Ayora, S. Characterization of the Holliday junction resolving enzyme encoded by the Bacillus subtilis bacteriophage SPP1 (2012), PLoS ONE, 7, e48440.
[Long 2015] Long, Q.; Du, Q.; Fu, T.; Drlica, K.; Zhao, X.; Xie, J. Involvement of Holliday junction resolvase in fluoroquinolone-mediated killing of Mycobacterium smegmatis (2015), Antimicrob. Agents Chemother., 59, 1782-1785 .
[Zhai 2017] Zhai, B.; DuPrez, K.; Doukov, T.I.; Li, H.; Huang, M.; Shang, G.; Ni, J.; Gu, L.; Shen, Y.; Fan, L. Structure and function of a novel ATPase that interacts with Holliday Junction resolvase Hjc and promotes branch migration (2017), J. Mol. Biol., 429, 1009-1029 .
[Nautiyal 2016] Nautiyal, A.; Rani, P.S.; Sharples, G.J.; Muniyappa, K. Mycobacterium tuberculosis RuvX is a Holliday junction resolvase formed by dimerisation of the monomeric YqgF nuclease domain (2016), Mol. Microbiol., 100, 656-674 .
[Zhou 2019] Zhou, R.; Yang, O.; Declais, A.C.; Jin, H.; Gwon, G.H.; Freeman, A.D.J.; Cho, Y.; Lilley, D.M.J.; Ha, T. Junction resolving enzymes use multivalency to keep the Holliday junction dynamic (2019), Nat. Chem. Biol., 15, 269-275 .
[Kobayashi 2017] Kobayashi, Y.; Misumi, O.; Odahara, M.; Ishibashi, K.; Hirono, M.; Hidaka, K.; Endo, M.; Sugiyama, H.; Iwasaki, H.; Kuroiwa, T.; Shikanai, T.; Nishimura, Y. Holliday junction resolvases mediate chloroplast nucleoid segregation (2017), Science, 356, 631-634 .
[Thakur 2021] Thakur, M.; Mohan, D.; Singh, A.K.; Agarwal, A.; Gopal, B.; Muniyappa, K. Novel insights into ATP-stimulated cleavage of branched DNA and RNA substrates through structure-guided studies of the Holliday junction resolvase RuvX (2021), J. Mol. Biol., 433, 167014 .
[Kobayashi 2020] Kobayashi, Y.; Odahara, M.; Sekine, Y.; Hamaji, T.; Fujiwara, S.; Nishimura, Y.; Miyagishima, S.Y. Holliday junction resolvase MOC1 maintains plastid and mitochondrial genome integrity in algae and bryophytes (2020), Plant Physiol., 184, 1870-1883 .